# EPHA8
Type: protein
Organism: Homo sapiens
Identifier: P29322
Protein name: Ephrin type-A receptor 8

Curated causal relations that act on it:
- EFNA1 (Ephrin-A1) up-regulates EPHA8 by binding.
  Evidence (PMID 9576626; Homo sapiens): Ephrins are cell-surface tethered guidance cues that bind to eph receptor tyrosine kinases in trans on opposing cells.
  Evidence (PMID 17420126; Homo sapiens): Ephrins are cell-surface tethered guidance cues that bind to eph receptor tyrosine kinases in trans on opposing cells.
- EFNA2 (Ephrin-A2) up-regulates EPHA8 by binding.
  Evidence (PMID 9330863; Homo sapiens): The activation of eph receptors by their ligands, which are membrane-anchored molecules, involves a cell-cell recognition event that often causes cell repulsion. Therefore, eph receptors mediate signals that can override cell adhesion.
- EFNA3 (Ephrin-A3) up-regulates EPHA8 by binding.
  Evidence (PMID 9330863; Homo sapiens): Receptors of the epha group preferentially interact with glycosylphosphatidylinositol (gpi)-linked ligands (of the ephrin-a subclass, which comprises five ligands), while receptors of the ephb group preferentially interact with transmembrane ligands (of the ephrin-b subclass, which comprises three ligands) (table 1). In either case, binding of a ligand results in eph receptor autophosphorylation on tyrosine residues and activation of the kinase activity of the eph receptor
- EFNA5 (Ephrin-A5) up-regulates EPHA8 by binding.
  Evidence (PMID 9330863; Homo sapiens): Efna5 are able to activate epha8
- EPHA8 (Ephrin type-A receptor 8) up-regulates the activity of EPHA8 by phosphorylation at Tyr839 (LAYGERPyWNMTNRD), Tyr616 (FYAEPHTyEEPGRAG).
  Evidence (PMID 10498895; Homo sapiens, HEK-293 cell): Tyr-615 and Tyr-838 are major autophosphorylation sites of the EphA8 receptor. phosphorylation of Tyr-615 is critical for determining the association with Fyn whereas the integrity of Tyr-838 phosphorylation is required for efficient phosphorylation at Tyr-615 as well as other major sites.
- NFIA (Nuclear factor 1 A-type) up-regulates the quantity of EPHA8 by transcriptional regulation.
  Evidence (PMID 31838646; Mus musculus): For example, within the NFI targetome, we identified 6 collagen genes, 13 genes encoding potassium channel or glutamate receptor subunits and a range of factors related to axon guidance (e.g. Slit1, Robo1, Epha4, Epha5, Epha8)
- NFIB (Nuclear factor 1 B-type) up-regulates the quantity of EPHA8 by transcriptional regulation.
  Evidence (PMID 31838646; Mus musculus): For example, within the NFI targetome, we identified 6 collagen genes, 13 genes encoding potassium channel or glutamate receptor subunits and a range of factors related to axon guidance (e.g. Slit1, Robo1, Epha4, Epha5, Epha8)
- NFIX (Nuclear factor 1 X-type) up-regulates the quantity of EPHA8 by transcriptional regulation.
  Evidence (PMID 31838646; Mus musculus): For example, within the NFI targetome, we identified 6 collagen genes, 13 genes encoding potassium channel or glutamate receptor subunits and a range of factors related to axon guidance (e.g. Slit1, Robo1, Epha4, Epha5, Epha8)